Benzodiazepines
Mus musculus, Comparative Toxicogenomics Database, MeSH D001569

Interactions in context:
- GABRG2 protein affects the susceptibility to Benzodiazepines (PMID 7644489)
